Organism: Daucus carota (Wild carrot)

Member: Protochlorophyllide reductase, chloroplastic, gene POR1, UniProt Q9SDT1, EC 1.3.1.33
  chlorophyllide a + NADP(+) = protochlorophyllide a + NADPH + H(+) [RHEA:11132]
  Location: Plastid, chloroplast

Pathway: chlorophyll biosynthesis (porphyrin-containing compound metabolism) in Daucus carota (Wild carrot).
